Regulon: L-box regulon
Species: Bacillus subtilis 168
Database: SubtiWiki

Targets (2):
- lysC (BSU_28470), aspartokinase II (alpha and beta subunits): transcription termination/antitermination
- yvsH (BSU_33330), putative lysine transporter: transcription termination/antitermination
